Compound: Benzo[c]phenanthrene
KEGG compound C19197
Also called: 3,4-Benzphenanthrene

[Properties]
  Formula: C18H12
  Exact mass: 228.0939
  Mol weight: 228.29

[Cross-references]
  CAS: 195-19-7
  PubChem: 124489869
